Curated model of A. baumannii ATCC 19606 (BioModels MODEL2406250008): Phenylalanine metabolism; rn00643 Styrene degradation; rn01100 Metabolic pathways; rn01120 Microbial metabolism in diverse environments
Organism: Acinetobacter baumannii ATCC 19606 = CIP 70.34 = JCM 6841
1 reaction and 1 gene.

- Phenylacetaldehyde + NAD+ + H2O ⇌ Phenylacetic acid + NADH + H+ in the cytoplasm. Phenylacetaldehyde:NAD+ oxidoreductase (EC 1.2.1.5, 1.2.1.39), encoded by PROKKA_02778.